LacI family transcriptional regulator, kdg operon repressor
KEGG ortholog K02525
Symbol: kdgR

Functional classification
  KEGG Orthology (KO) > Brite Hierarchies > Protein families: genetic information processing > Transcription factors
  Transcription factors > Prokaryotic type > Helix-turn-helix > LacI family

Genes in model organisms
  Bacillus subtilis subsp. subtilis 168: kdgR
  Pseudomonas aeruginosa PAO1: ptxS

Cross-references
  COG: COG1609

References
  Sorokin A et al. Sequence analysis of the Bacillus subtilis chromosome region between the serA and kdg loci cloned in a yeast artificial chromosome. Microbiology (Reading) 142 ( Pt 8):2005-16 (1996) PMID:8760912
  Pujic P et al. The kdgRKAT operon of Bacillus subtilis: detection of the transcript and regulation by the kdgR and ccpA genes. Microbiology (Reading) 144 ( Pt 11):3111-3118 (1998) PMID:9846747
  Lin JS and Shaw GC. Regulation of the kduID operon of Bacillus subtilis by the KdgR repressor and the ccpA gene: identification of two KdgR-binding sites within the kdgR-kduI intergenic region. Microbiology (Reading) 153:701-710 (2007) PMID:17322190
